Pathway: heme O biosynthesis
Organism: Aeromonas hydrophila subsp. hydrophila (strain ATCC 7966 / DSM 30187 / BCRC 13018 / CCUG 14551 / JCM 1027 / KCTC 2358 / NCIMB 9240 / NCTC 8049)

Class: Porphyrin-containing compound metabolism

Sub-pathway: heme O from protoheme
Step 1 of 1: Protoheme IX farnesyltransferase, gene cyoE (AHA_2942), UniProt A0KME5, EC 2.5.1.141
  heme b + (2E,6E)-farnesyl diphosphate + H2O = Fe(II)-heme o + diphosphate [RHEA:28070]
  Location: Cell inner membrane; Multi-pass membrane protein
  Function: Converts heme B (protoheme IX) to heme O by substitution of the vinyl group on carbon 2 of heme B porphyrin ring with a hydroxyethyl farnesyl side group.
  Evidence for the pathway: by sequence model
